Organism: Homo sapiens

Ligands in cell-cell communication lists:
- Cyclic GMP: listed by MEBOCOST; metabolite enzyme

Receptor: PDE2A
Protein name: cGMP-dependent 3',5'-cyclic phosphodiesterase